Organism: Homo sapiens

Complexes listed under this subunit:
1. [this subunit] x4 [PDB; PDB:3pqz, PDB:5u06, PDB:5tyi, PDB:7mp3, PDB:2qms, PDB:5eeq, PDB:5d0j, PDB:5u1q]

Subunit: GRB7